Organism: Burkholderia pseudomallei (strain 1710b)

Sub-pathway: 5-aminolevulinate from L-glutamyl-tRNA(Glu)
Step 1 of 2: Glutamyl-tRNA reductase, gene hemA (BURPS1710b_3600), UniProt Q3JN88, EC 1.2.1.70
  (S)-4-amino-5-oxopentanoate + tRNA(Glu) + NADP(+) = L-glutamyl-tRNA(Glu) + NADPH + H(+) [RHEA:12344]
  Function: Catalyzes the NADPH-dependent reduction of glutamyl-tRNA(Glu) to glutamate 1-semialdehyde (GSA).
  Evidence for the pathway: by sequence model
Step 2 of 2: Glutamate-1-semialdehyde 2,1-aminomutase, gene hemL (BURPS1710b_3099), UniProt Q3JPN1, EC 5.4.3.8
  (S)-4-amino-5-oxopentanoate = 5-aminolevulinate [RHEA:14265]
  Cofactors: pyridoxal 5'-phosphate
  Location: Cytoplasm
  Evidence for the pathway: by sequence model

Sub-pathway: coproporphyrinogen-III from 5-aminolevulinate
Step 2 of 4: Porphobilinogen deaminase, gene hemC (BURPS1710b_1229), UniProt Q3JUW3, EC 2.5.1.61
  4 porphobilinogen + H2O = hydroxymethylbilane + 4 NH4(+) [RHEA:13185]
  Cofactors: dipyrromethane
  Evidence for the pathway: by sequence model

Pathway: protoporphyrin-IX biosynthesis (porphyrin-containing compound metabolism) in Burkholderia pseudomallei (strain 1710b).
